Peptidoglycan recycling in Azorhizobium caulinodans (strain ATCC 43989 / DSM 5975 / JCM 20966 / LMG 6465 / NBRC 14845 / NCIMB 13405 / ORS 571)

Class: Cell wall biogenesis

Member: Anhydro-N-acetylmuramic acid kinase, gene anmK (AZC_3618), UniProt A8IFI2, EC 2.7.1.170
  1,6-anhydro-N-acetyl-beta-muramate + ATP + H2O = N-acetyl-D-muramate 6-phosphate + ADP + H(+) [RHEA:24952]
  Function: Catalyzes the specific phosphorylation of 1,6-anhydro-N-acetylmuramic acid (anhMurNAc) with the simultaneous cleavage of the 1,6-anhydro ring, generating MurNAc-6-P. Is required for the utilization of anhMurNAc either imported from the medium or derived from its own cell wall murein, and thus plays a role in cell wall recycling.
  Evidence for the pathway: by sequence model
